Caption: Schematic diagram of the structural pharmacokinetic/pharmacodynamic model for somapacitan. The pharmacokinetic model included a dual pathway from absorption compartment [abs] to central compartment [central] through first-order absorption and zero-order absorption through a transit compartment [transit]. The pharmacokinetic/pharmacodynamic model included an indirect response relationship (dashed line) between the central compartment and the insulin-like growth factor-I compartment [IGF-I]. C somapacitan concentration in the central compartment, EC50 somapacitan concentration corresponding to half-maximum stimulation of IGF-I production rate, Emax maximum increase in IGF-I production rate, F bioavailability, IGF-I insulin-like growth factor-I, K0 zero-order rate constant, Ka linear absorption rate constant, Kin production rate of IGF-I, Km Michaelis-Menten constant for saturable elimination, Kout first-order turnover of IGF-I, Ktr linear transit rate constant, V volume of distribution, Vmax maximum elimination rate
Paper: Pharmacokinetics and Pharmacodynamics of Once-Weekly Somapacitan in Children and Adults: Supporting Dosing Rationales with a Model-Based Analysis of Three Phase I Trials. Rasmus Vestergaard Juul, et al. Clin Pharmacokinet. 2019;58(1):63-75. PMC6325982, F1
Pathway figure: Schematic diagram of the structural pharmacokinetic/pharmacodynamic model for somapacitan
